One subsystem of iEC042_1314, a genome-scale metabolic model of Escherichia coli 042: 5 reactions and 8 genes.

- L-Glutamine + H2O → L-Glutamate + Ammonium in the periplasm. Glutaminase (EC 6.3.5.2, 4.3.3.6, 6.3.5.5, 1.4.7.1, 6.3.5.4, 3.5.1.2, 6.3.4.2, 1.4.1.13, 3.5.1.38), encoded by ansB [EC042_3164].
- ATP + L-Glutamate + Ammonium → ADP + L-Glutamine + H+ + Phosphate in the cytosol. Glutamine synthetase (EC 6.3.1.2), encoded by glnA [EC042_4243] or puuA [EC042_1425].
- L-Glutamine + H2O → L-Glutamate + Ammonium in the cytosol. Glutaminase (EC 6.3.5.2, 4.3.3.6, 6.3.5.5, 1.4.7.1, 6.3.5.4, 3.5.1.2, 6.3.4.2, 1.4.1.13, 3.5.1.38), encoded by pabB [EC042_1977] or glsA1 [EC042_0524] or glsA2 [EC042_1657].
- L-Glutamate + H+ → 4-Aminobutanoate + CO2 in the cytosol. Glutamate Decarboxylase (EC 4.1.1.15), encoded by gadB [EC042_1625].
- L-Glutamate + H2O + NADP+ ⇌ 2-Oxoglutarate + H+ + NADPH + Ammonium in the cytosol. Glutamate dehydrogenase (NADP) (EC 1.4.1.13, 1.4.1.3, 1.4.1.4), encoded by gdhA [EC042_1926].

Subsystem: Glutamate Metabolism